Candidate Homo sapiens genes, from OCR of the figure and alias matching: RNASET2, RNASE2, TLR3, TLR7, TLR8, MYD88, IRF3, IRF5, OAS1, IFIT1, RNASEL

Caption: RNA sensing mechanisms. RNA sensing mechanisms are composed of endosomal and cytoplasmic sensors. (a) Endosomal RNA sensors, TLR3 and TLR7/8, recognize dsRNA and ssRNA, respectively. TLR3 activates the TRIF-dependent pathway to activate IRF3/7, NF-κB, and AP-1. In contrast, TLR7/8 triggers the MyD88-dependent pathway and leads to the activation of NF-κB and AP-1, and simultaneously activates IRF5/7 to induce type I IFN genes. In addition to recognizing ssRNA, TLR7 and TLR8 can be activated by guanosine and uridine residues, respectively. Uridine molecules for TLR8 are degraded products generated by RNaseT2 and RNase2, although it remains unknown how guanosine residues are generated. The engagement of both ligands achieves maximum activation of TLR7/8. (b) RIG-I and MDA5 are central RNA sensors that localize to the cytosol, and both harbor the N-terminal tandem caspase-recruitment domains (CARDs) and helicase domains. After binding to dsRNA, these RNA sensors undergo oligomerization along dsRNA structures, which then activates MAVS through CARD–CARD interaction. These sequential events then activate IRF3/7 along with NF-κB to induce IFN-I responses. (c) Alternative RNA sensing is mediated by RNA receptors whose expressions are induced by RLR activation. OAS1 generates 2′-5′-oligoadenylate that activates RNase L, which promotes the degradation of dsRNAs. The resulting fragments of dsRNAs can also activate the RIG-I-like receptor (RLR)-sensing pathway. PKR is a Ser/Thr protein kinase that is present in the unphosphorylated form. After binding to dsRNA, PKR undergoes autophosphorylation and dimerization, which inhibits viral protein synthesis and induces the IFN-I response. IFIT1 recognizes capped RNA with 5’-triphosphate ends, which can block the translation of viral RNA. U, uridine; G, guanosine; IFN-I, type I interferon; CARD, caspase activation recruitment domain.
Paper: RNA Recognition and Immunity—Innate Immune Sensing and Its Posttranscriptional Regulation Mechanisms. Takuya Uehata, et al. Cells. 2020 Jul;9(7):1701. PMC7407594, F2
Pathway figure: RNA sensing mechanisms
